Reaction: L-Ascorbate + Violaxanthin <-> H2O + L-Dehydroascorbate + Antheraxanthin (SABIO-RK)

Mantoniella squamata: violaxanthin de-epoxidase (EC 1.23.5.1). Source: The de-epoxidase and epoxidase reactions of Mantoniella squamata (Prasinophyceae) exhibit different substrate-specific reaction kinetics compared to spinach (PMID 11506368).
  - Violaxanthin + L-Ascorbate => H2O + L-Dehydroascorbate + Antheraxanthin; rate law Michaelis-Menten; 29 °C; rate const. 0.002933 s^-1, Km(Violaxanthin) 3.3e-06 M, concentration(L-Ascorbate) 0.03 M, concentration(unknown compound) 0.1 mg/ml
  - L-Ascorbate + Violaxanthin => Antheraxanthin + H2O + L-Dehydroascorbate
  - H2O + L-Dehydroascorbate + Antheraxanthin => L-Ascorbate + Violaxanthin
Mantoniella squamata: violaxanthin de-epoxidase (EC 1.23.5.1). Source: Substrate specificity of the violaxanthin de-epoxidase of the primitive green alga Mantoniella squamata (Prasinophyceae) (PMID 12748855).
  - L-Ascorbate + Violaxanthin => L-Dehydroascorbate + Antheraxanthin + H2O; activated by 1,2-Diacyl-3-beta-D-galactosyl-sn-glycerol
Spinacia oleracea: violaxanthin de-epoxidase (EC 1.23.5.1), VDE1 (Q9SM43). Source: The de-epoxidase and epoxidase reactions of Mantoniella squamata (Prasinophyceae) exhibit different substrate-specific reaction kinetics compared to spinach (PMID 11506368).
  - Violaxanthin + L-Ascorbate => Antheraxanthin + L-Dehydroascorbate + H2O; tissue leaf; rate law Michaelis-Menten; 29 °C; Km(Violaxanthin) 3.3e-06 M, rate const. 0.002717 s^-1, concentration(L-Ascorbate) 0.03 M, concentration(unknown compound) 0.1 mg/ml
  - Violaxanthin + L-Ascorbate => Antheraxanthin + L-Dehydroascorbate + H2O; tissue leaf
Spinacia oleracea: violaxanthin de-epoxidase (EC 1.23.5.1), VDE1 (Q9SM43). Source: Substrate specificity of the violaxanthin de-epoxidase of the primitive green alga Mantoniella squamata (Prasinophyceae) (PMID 12748855).
  - L-Ascorbate + Violaxanthin => H2O + L-Dehydroascorbate + Antheraxanthin; tissue leaf; activated by 1,2-Diacyl-3-beta-D-galactosyl-sn-glycerol
Triticum aestivum: violaxanthin de-epoxidase (EC 1.23.5.1), WVDE (Q9AU61). Source: A mathematical model describing kinetics of conversion of violaxanthin to zeaxanthin via intermediate antheraxanthin by the xanthophyll cycle enzyme violaxanthin de-epoxidase (PMID 11013111).
  - Violaxanthin + L-Ascorbate => L-Dehydroascorbate + Antheraxanthin + H2O; tissue leaf
Triticum aestivum: violaxanthin de-epoxidase (EC 1.23.5.1), WVDE (Q9AU61). Source: Kinetics of violaxanthin de-epoxidation by violaxanthin de- epoxidase, a xanthophyll cycle enzyme, is regulated by membrane fluidity in model lipid bilayers (PMID 12230579).
  - L-Ascorbate + Violaxanthin => H2O + L-Dehydroascorbate + Antheraxanthin; tissue leaf; activated by 1,2-Diacyl-3-beta-D-galactosyl-sn-glycerol
  - L-Ascorbate + Violaxanthin => L-Dehydroascorbate + H2O + Antheraxanthin; tissue leaf; activated by 1,2-Diacyl-3-beta-D-galactosyl-sn-glycerol
  - Violaxanthin + L-Ascorbate => L-Dehydroascorbate + Antheraxanthin + H2O; tissue leaf; activated by 1,2-Diacyl-3-beta-D-galactosyl-sn-glycerol
  - L-Ascorbate + Violaxanthin => H2O + Antheraxanthin + L-Dehydroascorbate; tissue leaf; activated by 1,2-Diacyl-3-beta-D-galactosyl-sn-glycerol
  - Violaxanthin + L-Ascorbate => H2O + Antheraxanthin + L-Dehydroascorbate; tissue leaf; activated by 1,2-Diacyl-3-beta-D-galactosyl-sn-glycerol
  - Violaxanthin + L-Ascorbate => Antheraxanthin + H2O + L-Dehydroascorbate; tissue leaf; activated by 1,2-Diacyl-3-beta-D-galactosyl-sn-glycerol
  - L-Ascorbate + Violaxanthin => L-Dehydroascorbate + Antheraxanthin + H2O; tissue leaf; activated by 1,2-Diacyl-3-beta-D-galactosyl-sn-glycerol
Triticum aestivum: violaxanthin de-epoxidase (EC 1.23.5.1), WVDE (Q9AU61). Source: Violaxanthin de-epoxidase, the xanthophyll cycle enzyme, requires lipid inverted hexagonal structures for its activity (PMID 15078086).
  - Violaxanthin + L-Ascorbate => Antheraxanthin + H2O + L-Dehydroascorbate; tissue leaf; activated by 1,2-Diacyl-3-beta-D-galactosyl-sn-glycerol
  - Violaxanthin + L-Ascorbate => L-Dehydroascorbate + H2O + Antheraxanthin; tissue leaf; activated by Phosphatidylethanolamine
  - L-Ascorbate + Violaxanthin => Antheraxanthin + H2O + L-Dehydroascorbate; tissue leaf; activated by 1,2-Dilinoleoyl-sn-glycero-3-phosphatidylethanolamine
  - Violaxanthin + L-Ascorbate => Antheraxanthin + L-Dehydroascorbate + H2O; tissue leaf; activated by 1,2-Dioleoyl-sn-glycero-3-phosphoethanolamine